Data on one enzyme class from the literature (BRENDA) (part 3 of 10)
Reaction: nucleoside triphosphate + RNAn = diphosphate + RNAn+1
Natural substrates and products in Saccharomyces cerevisiae: nucleoside triphosphate + RNAn -> diphosphate + RNAn+1 (template is DNA) [Brueckner 2009]; nucleoside triphosphate + RNAn -> diphosphate + RNAn+1 [Dieci 2009, Ramachandran 2016]; RNAP function through the transcription cycle with initiation/re-initiation, elongation, and termination, detailed overview [Grohmann 2009]; RNAPII recruits COMPASS, a histone methyltransferase, as well as the regulator Paf1C, to the transcription active site causing methylation of histone H3K4 in a transcription-dependent manner. The large RNAPII subunit Rpb1 attracts FACT, a transcription factor that FACT participates in regulation of DNA repair and replication, to the transcription site, and Rpb1 also interacts with RSC, an abundant Swi/Snf-like chromatin remodeling complex with multiple subunits, and other general transcription factors, as well as with histone chaperone proteins, mRNA processing and export factors, DNA repair factors, protein kinases, and other cellular proteins, overview [Sousa 2008]; multi-subunit DNA-dependent RNA polymerases synthesize RNA molecules thousands of nucleotides long. The reiterative reaction of nucleotide condensation occurs at rates of tens of nucleotides per second, invariably linked to the translocation of the enzyme along the DNA template, or threading of the DNA and the nascent RNA molecule through the enzyme. Reiteration of the nucleotide addition/translocation cycle without dissociation from the DNA and RNA requires both isomorphic and metamorphic conformational flexibility of a magnitude substantial enough to accommodate the requisite molecular motions [Svetlov 2009]; peptide regions that interact with regulatory factors are close to the Pol II surface and assume seemingly flexible loop structures, one is located in the TFIIF-interacting protrusion domain, the other is located in the TFIIE-interacting clamp domain, conformations, overview [Meyer 2009]; the phosphatase activity of Cdc14 is required for Pol I inhibition, transcription inhibition is necessary for complete chromosome disjunction, because rRNA transcripts block condensin binding to rDNA, and show that bypassing the role of Cdc14 in nucleolar segregation requires in vivo degradation of nascent transcripts, transcription interferes with chromosome condensation, not the reverse [Clemente-Blanco 2009]; the Switch 1 loop of RNA polymerase II, located at the downstream end of the transcription bubble, may operate as a specific sensor of the nucleoside triphosphates available for transcription. Regulatory effects of RNA polymerase II on URA2 gene, encoding the rate-limiting enzyme of UTP biosynthesis after activation by UTP shortage, RNA polymerase II occupancy is increased on the URA2 open reading frame, overview [Kwapisz 2008]
Natural substrates and products in Saccharomyces cerevisiae: ATP + RNAn -> diphosphate + RNAn+1 [Seibold 2010]; CTP + RNAn -> diphosphate + RNAn+1 [Seibold 2010]; GTP + RNAn -> diphosphate + RNAn+1 [Seibold 2010]; mitochondrial RNA polymerase (Rpo41) and its transcription factor (Mtf1) are an efficient primase that initiates DNA synthesis on ssDNA coated with the yeast mitochondrial ssDNA-binding protein, Rim1. Both Rpo41 and Rpo41-Mtf1 can synthesize short and long RNAs on ssDNA template and prime DNA synthesis by the yeast mitochondrial DNA polymerase Mip1. Regarding the RNA-DNA products, Rpo41 and Rpo41-Mtf1 have slightly different priming specificity. Both prefer to initiate with ATP from short priming sequences such as 3'-TCC, TTC, and TTT, and the consensus sequence is 3'-Pu(Py)2-3 [Ramachandran 2016]
Substrates and products in Saccharomyces cerevisiae: nucleoside triphosphate + RNAn -> diphosphate + RNAn+1 (the enzyme requires DNA as template) [Edwards 1990, Steinberg 1990, Schultz 1992, Gnatt 2001, Schultz 1993, Gnatt 1997]; nucleoside triphosphate + RNAn -> diphosphate + RNAn+1 [Ferrari 2008, Brueckner 2008]; the enzyme also shows RNA-dependent RNA polymerase activity, EC 2.7.7.48, but slower and less processive than the DNA-dependent activity. During active transcription, Pol II must overcome intrinsic DNA-arrest sites, which are generally rich in A-T base pairs and pose a natural obstacle to transcription. At such sites, Pol II moves backwards along DNA and RNA, resulting in extrusion of the RNA 3' end through the polymerase pore beneath the active site and transcriptional arrest. The RNA cleavage stimulatory factor TFIIS can rescue an arrested polymerase by creating a new RNA 3' end at the active site from which transcription can resume, mechanism, overview [Brueckner 2009]; nucleoside triphosphate + RNAn -> diphosphate + RNAn+1 (template is DNA, RNA translation process and mechanism of DNA-damage recognition by Pol II, detailed overview) [Brueckner 2009]; nucleoside triphosphate + RNAn -> diphosphate + RNAn+1 (template is plasmid DNA) [Dieci 2009]; RNAP adds nucleotides to the 3'-end of the growing RNA and translocates reiteratively, in single nucleotide steps. Translocation mechanism models, concerning conformational changes, allosteric effects and isomerization, and model evaluation, overview [Svetlov 2009]; nucleoside triphosphate + RNAn -> diphosphate + RNAn+1 (Rpo41 and Rpo41-Mtf1 synthesize RNA on M13 ssDNA template; product: 30-nt and 41-nt products of Rpo41 and 30-nt, 41-nt, and 60-nt products of Rpo41-Mtf1) [Ramachandran 2016]; quantitative reverse transcriptase-PCR expression analysis [Buck 2016]
Metals and ions in Saccharomyces cerevisiae: Mg2+ (facilitates RNA polymerization) [Grohmann 2009]; Iron (RNA polymerase is a member of the iron-sulfur cluster protein family) [Hirata 2009]; Mg2+ (required) [Seibold 2010]
Activators (+) in Saccharomyces cerevisiae: Pol III initiates and reinitiates transcription in the absence or presence of transcription factors, during the first transcription cycle transcription factors IIIB and IIIC mainly contribute to the selectivity and not to the rate of Pol III association to the template, while their stable association with the promoter in subsequent cycles strongly contributes to the high rate of transcription reinitiation by Pol III [Ferrari 2008]; TFIIS (an RNA cleavage stimulatory factor TFIIS. TFIIS can rescue an arrested polymerase by creating a new RNA 3' end at the active site from which transcription can resume, mechanism, overview) [Brueckner 2009]; TFIIIE (a basal transcription factor, complexes with several ribosomal proteins and enhances tRNA and 5S rRNA transcription of the RNA polymerase, regualtion, overview) [Dieci 2009]; the Pol II transcription apparatus requires the transcription factors TBP, TFIIB, TFIIEalpha and TFIIS [Hirata 2009]; Ctk1 (the kinase is required for the stability of the scaffold, but Ctk1 kinase activity is not required for the dissociation of basal transcription factors) [Ahn 2009]; the enzyme complex requires basal transcription factors, i.e. TFIID, TFIIA, TFIIH, and TFIIE, for complete processing of transitions from initiation to elongation, overview [Ahn 2009]
Inhibitors (-) in Saccharomyces cerevisiae: Tagetitoxin (inhibition of RNA polymerase III) [Steinberg 1990]; alpha-Amanitin (alpha-amanitin inhibits Pol II by trapping the wedged trigger loop and shifted bridge helix, thereby stabilizing a conformation of the elongation complex that apparently represents a translocation intermediate) [Brueckner 2008]; etnangien (from the myxobacterium Sorangium cellulosum, a poly-unsaturated 22-membered polyketide macrolide, inhibits bacterial RNA polymerase, poor inhibition of the yeast enzyme) [Menche 2009]; etnangien methyl ester (very weak inhibition) [Menche 2009]; synthesis of simplified etnangien analogues and analysis of their antimicrobial activities, overview [Menche 2009]; Cdc14 (a protein phosphatase required for nucleolar segregation and mitotic exit4, inhibits RNA polymerase I, the phosphatase activity of Cdc14 is required for Pol I inhibition in vitro and in vivo involving nucleolar exclusion of Pol I subunits) [Clemente-Blanco 2009]; a relatively short DNA region, lost in up2DELTA mutant and located immediately upstream of the URA2 initiator, impairs URA2 transcription by preventing RNA polymerase II from progressing towards the URA2open reading frame [Kwapisz 2008]; alpha-Amanitin (the potent Sc RNAP II inhibitor binds to a ternary elongation complex with an open wedged conformation of the trigger loop) [Seibold 2010]; protein Rim1 (the ssDNA-binding protein Rim1 severely inhibits theRNAsynthesis activity of Rpo41, but not the Rpo41-Mtf1 complex, which continues to prime DNA synthesis efficiently in the presence of Rim1) [Ramachandran 2016]; terminatin factor NsiI (N-terminally FLAG-tagged fusion protein Nsi1 expressed from Sf21 insect cells. Binding of the termination factor Nsi1 to its cognate DNA site is sufficient to terminate RNA polymerase I transcription in vitro and to induce termination in vivo. Nsi1 contains Myb-like DNA binding domains and associates in vivo near the 3' end of rRNA genes to rDNA. Binding of Nsi1 to a stretch of 11 nucleotides in the correct orientation is sufficient to pause elongating Pol I shortly upstream of the Nsi1 binding site and to release the transcripts in vitro, and the same minimal DNA element triggers Nsi1-dependent termination of pre-rRNA synthesis in vivo. Termination efficiency in the in vivo system can be enhanced by inclusion of specific DNA sequences downstream of the Nsi1 binding site) [Merkl 2014]
Specific activity in Saccharomyces cerevisiae: 0.224 µmol/min/mg [Edwards 1990]
Function in Saccharomyces cerevisiae: physiological function (Pol II is the eukaryotic enzyme that is responsible for transcribing all protein-coding genes into mRNA. The mRNA-transcription cycle can be divided into three stages: initiation, elongation and termination. During elongation, Pol II moves along a DNA template and synthesizes a complementary RNA chain in a processive manner) [Brueckner 2009]; malfunction (reverse translocation, i.e. backtracking, by a distance of one or more nucleotides disrupts the configuration of the catalytic center, leading to a temporary, spontaneously resolved, halt of the RNAP, called pausing, or to a transition into an irreversible arrested state. The latter can be restored to functionality by the endonucleolytic cleavage of the RNA or by pushing the backtracked complex from behind. Non-backtracked paused complexes are also described for bacterial RNAPs, where addition of the incoming NTP is hindered owing to isomerization of the active site into an inactive conformation) [Svetlov 2009]; physiological function (RNA polymerase II is the central enzyme of eukaryotic gene expression machinery, analysis of regulation mechanisms of transcription via protein-protein interactions within the Pol II apparatus, overview) [Meyer 2009]; structure-based analysis of the evolution of archaeal and eukaryotic DNA-dependent RNA polymerases, overview [Kwapisz 2008]; physiological function (RNA polymerase II has a regulatory function on nucleoside triphosphate synthesis, mutations of RNA polymerase II activate key genes of the nucleoside triphosphate biosynthetic pathways, overview) [Kwapisz 2008]; malfunction (mutant Sc Rpb2 R512C is slow in elongation) [Seibold 2010]; in vitro assembly of Sc RNAP II ternary elongation complexes, overview. RNA polymerase in a catalytic conformation demonstrates that the active site dNMP-NTP base pair must be substantially dehydrated to support full active site closing and optimum conditions for phosphodiester bond synthesis. An active site latch assembly that includes a key trigger helix residue beta' H1242 and highly conserved active site residues beta E445 and R557 appears to help regulate active site hydration/dehydration. Molecular dynamics simulations, overview [Seibold 2010]; evolution (Rpo41 utilizes a promoter recognition loop to bind and recognize its promoter, analogous to the use of the specificity loop by T7 RNAP for this purpose) [Arnold 2012]; physiological function (the enzyme is required for expression of 13 subunits of the respiratory chain complexes involved in oxidative phosphorylation and rRNAs and tRNAs, required for mitochondrial translation. Rpo41 can initiate transcription from negatively supercoiled templates and pre-melted promoter substrates in the absence of the yeast mitochondrial transcription factor, Mtf1. Mechanisms and species specificity for promoter recognition, overview) [Arnold 2012]
Function in Saccharomyces cerevisiae: physiological function (the yeast mitochondrial RNA polymerase and transcription factor complex catalyzes efficient priming of DNA synthesis on single-stranded DNA. Primases are specialized DNA-dependent RNA polymerases that synthesize short oligoribonucleotides de novo on single-stranded (ss) DNA templates) [Ramachandran 2016]; physiological function (binding of the termination factor Nsi1 to its cognate DNA site is sufficient to terminate RNA polymerase I transcription in vitro and to induce termination in vivo. Nsi1 contains Myb-like DNA binding domains and associates in vivo near the 3' end of rRNA genes to rDNA) [Merkl 2014]; malfunction (rDNA silencing is attenuated by loss of Pol I subunits or insertion of an ectopic Pol I terminator within the adjacent rDNA gene. Silencing left of the rDNA array is naturally attenuated by the presence of only one intact Fob1 binding site (Ter2). Repair of the 2nd Fob1 binding site (Ter1) dramatically strengthens silencing such that it is no longer impacted by local Pol I transcription defects. Global loss of Pol I activity, negatively affects Fob1 association with the rDNA. Loss of Ter2 almost completely eliminates localized silencing, but is restored by artificially targeting Fob1 or Sir2 as Gal4 DNA binding domain fusions) [Buck 2016]; physiological function (active Pol I transcription is critical for silencing of Pol II transcription within the rDNA. Sir2 is recruited to the rDNA promoter through interactions with RNA polymerase I, Sir2 suppresses RNA polymerase II (Pol II)-transcribed genes embedded within the yeast rDNA locus, i.e. rDNA silencing. Fob1 and Pol Imake independent contributions to establishment of silencing, though Pol I also reinforces Fob1-dependent silencing) [Buck 2016]
Localisation in Saccharomyces cerevisiae: nucleus [Dieci 2009, Sousa 2008, Clemente-Blanco 2009, Domecq 2010, Buck 2016]; nucleus (distribution of TFIIB, TFIIH and RNA polymerase II at the URA2 locus, RNA polymerase II occupancy is increased on the URA2 open reading frame, overview) [Kwapisz 2008]; mitochondrion [Arnold 2012, Ramachandran 2016]; the enzyme is encoded in the nucleus [Arnold 2012]
Post-translational modification in Saccharomyces cerevisiae: phosphoprotein (the yeast Ctk1 kinase associates with elongation complexes and phosphorylates serine 2 in the YSPTSPS repeats of the RNApII large subunit Rpb1 C-terminal domain, a modification that is necessary for efficient recruitment of the Set2 methyltransferase to RNApII within transcribed regions and for coupling transcription to mRNA 3'-end processing, but Ser2 phosphorylation of the Rpb1 CTD does not regulate the 5' transitions. Ctk1 kinase activity is not required for the dissociation of basal transcription factors) [Ahn 2009]
Variants in Saccharomyces cerevisiae: D505A (mutation in subunit Rpb2, the mutant shows a weak defect in the escape from a transcriptional stall at A20) [Domecq 2010]; E1028Q (mutation in subunit Rpb2, the mutant shows transcription elongation defects) [Domecq 2010]; E529A (mutation in subunit Rpb2, the mutant is faster in elongation compared to wild type RNAP II) [Domecq 2010]; E529D (mutation in subunit Rpb2, the mutant is faster in elongation compared to wild type RNAP II) [Domecq 2010]; G985A/G987A (the double substitution in subunit Rpb2 is expected to subtly affect the conformation and/or dynamics of K987, an essential residue) [Domecq 2010]; K979Q (lethal mutation in subunit Rpb2) [Domecq 2010]; K979R (lethal mutation in subunit Rpb2) [Domecq 2010]; K987Q (lethal mutation in subunit Rpb2) [Domecq 2010]; K987R (lethal mutation in subunit Rpb2) [Domecq 2010]; mutations are made in highly conserved residues Rpb2 K979, K987, and R1020 within the active site region of RNAP II, at positions that potentially might be essential for catalytic function. Mutations are constructed in an extended fork region of subunit Rpb2, residues R504-E529, construction of diverse mutant strains, e.g. strain yBC-9 expressing subunit Rpb2 under the control of the Gal promoter and is deleted for the chromosomal copy of the DST1 gene, encoding transcription factor IIS, TFIIS. From the strain yBC-9, the strain yBC-32 was constructed by transformation with pFL39-RPB2-TAP, TRP1 [Domecq 2010]; Q513A (mutation in subunit Rpb2, the mutant shows a weak defect in the escape from a transcriptional stall at A20) [Domecq 2010]; R1020K (lethal mutation in subunit Rpb2) [Domecq 2010]; R1020Q (lethal mutation in subunit Rpb2) [Domecq 2010]; R512A (mutation in subunit Rpb2, the mutant shows transcription elongation defects) [Domecq 2010]; R512C (mutation in subunit Rpb2, the mutant shows transcription elongation defects) [Domecq 2010]; mutagenesis by amino-acid replacements altering the RNA polymerase II Switch 1 loop domain, such as rpb1-L1397S. rpb1-L1397S enhances RNA polymerase II occupancy downstream of the URA2 initiator [Kwapisz 2008]; E529A (the substitution mutant is are faster than the wild-type enzyme in RNA elongation) [Seibold 2010]; E529D (the substitution mutant is are faster than the wild-type enzyme in RNA elongation) [Seibold 2010]; E529Q (the substitution mutant is are slower than the wild-type enzyme in RNA elongation) [Seibold 2010]; R512C (site-directed mutagenesis, the highly conserved residue is located about 20 A from Mg2+-I and just C-terminal to the fork loop, molecular dynamics simulations, overview. Mutant Sc Rpb2 R512C is slow in elongation and shows transcriptional defects. Rpb2 R512C may have a defect in CTP-Mg2+ sequestration) [Seibold 2010]
Variants in Saccharomyces cerevisiae: R766A (the substitution is lethal, consistent with an important role for this invariant latch residue) [Seibold 2010]; R766Q (the substitution is lethal, consistent with an important role for this invariant latch residue) [Seibold 2010]
Subunits in Saccharomyces cerevisiae: decamer (core protein of Pol II) [Brueckner 2009]; dodecamer (holoenzyme complex of Pol II) [Brueckner 2009]; oligomer (RNAPII structure and modeling of the multi-subunit enzyme complex, RNAP subunits can be divided into three groups concerned with catalysis, assembly of the catalytic subunits and auxiliary functions, overview) [Grohmann 2009]; analysis of interaction sbetween the largest subunit Rpb1 and the other subunits, overview [Sousa 2008]; conformational plasticity of the active center and importance of the bridge helix structure for enzyme activity, overview [Svetlov 2009]; peptide regions that interact with regulatory factors are close to the Pol II surface and assume seemingly flexible loop structures, one is located in the TFIIF-interacting protrusion domain, the other is located in the TFIIE-interacting clamp domain, conformations, e.g. of the TFIIF-interacting Rpb2 protrusion, overview. Conformational movement and dynamics of fork loop-1 and -2. mechanism, overview [Meyer 2009]; dodecamer (the Rpb2 subunit of RNAP II combines with the Rpb1 subunit to form the RNAP II active site. RNAP II is isolated as a 12 subunit enzyme, Rpb1-Rpb12) [Domecq 2010]; detailed RNAPII structure study in different comformations, e.g. concerning the trigger loop, using crystal structures, the collective set of all normal modes describes enzyme flexibility as a function of residue in terms of root mean square fluctuations, RMSF values are directly related to crystallographic B-factors, enzyme motions described by individual modes, caclulations, overview [Feig 2010]; secondary structure and organization of multi-subunit DNA-dependent RNA polymerases, overview. The Rpb8/G RNA polymerase subunit is restricted to eukaryotes and Crenarchaea [Kwapisz 2008]; the enzyme consists of three distinct regions, a catalytic C-terminal polymerase domain, an N-terminal domain and an N-terminal extension, a pentatricopeptide repeat domain is not present in the yeast enzyme [Arnold 2012]; the C-terminal domain (CTD) of RNA polymerase II in eukaryotes is comprised of tandemly repeating units of a conserved seven-amino acid sequence. DNA instability may play a role in regulating or maintaining C-terminal domain repeat number. 36 diverse Saccharomyces cerevisiae isolates reveal evidence of numerous past rearrangements within the DNA sequence that encodes the C-terminal domain, the total number of CTD repeats is relatively static (24-26 repeats in all strains), suggesting a balancing act between repeat expansion and contraction. Presence of DNA secondary structures, specifically G-quadruplex-like DNA,within the CTD coding region. Mutating PIF1, a G-quadruplex-specific helicase, results in increased CTD repeat length polymorphisms. RAD52 is necessary for CTD repeat expansion but not contraction, identifying a role for recombination in repeat expansion [Morrill 2016]
Molecular weight in Saccharomyces cerevisiae: 469000 Da (core protein of Pol II) [Brueckner 2009]; 512000 Da (holoenzyme complex of Pol II) [Brueckner 2009]
pH optimum in Saccharomyces cerevisiae: 7.6 (assay at) [Seibold 2010]
Temperature optimum in Saccharomyces cerevisiae: 22 °C (assay at) [Dieci 2009]; 25 °C (assay at) [Seibold 2010]; 30 °C (assay at) [Ramachandran 2016, Merkl 2014]
Stability in Saccharomyces cerevisiae: the two largest Pol I subunits do not dissociate from one another between rounds of transcription. Pol I is relatively stable through multiple rounds of transcription [Schneider 2004]
Crystal structure in Saccharomyces cerevisiae: ammonium sulfate precipitation [Edwards 1990]; two-dimensional crystals are obtained by interaction with positively charged lipid layers. The enzyme is preferentially oriented by the lipid phase [Schultz 1992]; crystals are grown by the sitting drop vapor diffusion method, crystal structure of RNA polymerase II in the act of transcription is determined at 3.3 A resolution [Gnatt 2001]; glycerol precipitation, two-dimensional crystals of RNA polymerase I dimers are obtained upon interaction with positively charged lipid layers [Schultz 1993]; crystallization of RNA polymerase II elongation complex. The purified paused complex forms crystals capable of X-ray diffraction to 3,5 A resolution. The complex remains active in the crystal and, in the presence of nucleoside triphosphates, can efficiently extend the transcript in situ [Gnatt 1997]; hanging-drop vapour diffusion method. Complete RNA polymerase II elongation complex structure and its interactions with NTP and TFIIS [Kettenberger 2004]; in complex with alpha-amanitin, hanging drop vapour diffusion method, with 200 mM ammonium acetate, 300 mM sodium acetate, 50 mM HEPES, pH 7.0, 4-7% (w/v) PEG 6000 and 5 mM Tris(2-carboxyethyl) phosphine [Brueckner 2008]; in order to obtain an atomic model of the complete Pol II, atomic models of the core Pol II at 2.8 A resolution and of the additional heterodimeric subcomplex of subunits Rpb4 and Rpb7 at 2.3 A resolution are combined and refined against the diffraction data obtained from a holo-Pol II crystal at 3.8 A resolution, method optimization [Brueckner 2009]; crystal structure of the core enzyme at about 3.3 A resolution [Svetlov 2009]; purified Pol II, X-ray diffraction structuredetermination and analysis at 3.8 A resolution, single anomalous diffraction from zinc ions bound intrinsically in Pol II [Meyer 2009]
Cloning in Saccharomyces cerevisiae: RPB2 gene encoding the Rpb2 subunit of yeast RNAP II, expression of mutant enzyme and subunits in Escherichia coli strain XL-1 Blue [Domecq 2010]; recombinant Rpb2 R512C, TAP-tagged at the C-terminus of the RNAP II Rpb9 subunit [Seibold 2010]; C-terminal domain encoding DNA and amino acid sequence determination and analysis, genotyping, sequence comparisons of the CTD region from 36 yeast strains. The DNA helicase Pif1 suppresses CTD rearrangement [Morrill 2016]; recombinant expression of wild-type ProtA-tagged enzyme PolI in strain y2423. The second largest subunit of one polymerase is expressed as a C-terminal fusion protein with a protein A tag. Between the C terminus of the subunit and the protein A part, a recognition site for TEV protease is located [Merkl 2014]
Purification in Saccharomyces cerevisiae: chromatography [Brueckner 2008]; recombinant wild-type and mutant RNAP II proteins [Domecq 2010]; recombinant wild-type ProtA-tagged enzyme PolI from strain y2423 by protein A affinity chromatography and cleavage of the ProtA tag by TEV protease [Merkl 2014]
Application in Saccharomyces cerevisiae: molecular biology (Rpo41-Mtf1 is an attractive candidate for serving as the primase to initiate lagging strand DNA synthesis during normal replication and/or to restart stalled replication from downstream ssDNA) [Ramachandran 2016]

Enzyme: EC 2.7.7.6: DNA-directed RNA polymerase.
Protein in Saccharomyces cerevisiae: studied in [Edwards 1990, Steinberg 1990, Schultz 1992, Gnatt 2001, Schultz 1993, Gnatt 1997, Kettenberger 2004, Schneider 2004, Ferrari 2008, Brueckner 2008, Brueckner 2009, Dieci 2009, Grohmann 2009, Menche 2009, Sousa 2008, Svetlov 2009, Hirata 2009, Ahn 2009, Clemente-Blanco 2009, Domecq 2010, Feig 2010, Kwapisz 2008, Morrill 2016, Ramachandran 2016, Merkl 2014]; RPO21 (P04050) [Meyer 2009]; strains YZS84 and YDP19 [Seibold 2010]; gene RPO41 [Arnold 2012]; derivative of strain GRF167 [Buck 2016]
Names used in Saccharomyces cerevisiae: Pol I [Schneider 2004, Clemente-Blanco 2009, Kwapisz 2008]; RNA polymerase I [Schneider 2004, Clemente-Blanco 2009, Merkl 2014, Buck 2016]; pol III [Ferrari 2008, Dieci 2009, Kwapisz 2008]; RNA polymerase III [Ferrari 2008, Dieci 2009]; Pol II [Brueckner 2008, Brueckner 2009, Hirata 2009, Meyer 2009, Kwapisz 2008]; RNA polymerase II [Brueckner 2008, Brueckner 2009, Sousa 2008, Ahn 2009, Meyer 2009, Domecq 2010, Feig 2010, Kwapisz 2008, Morrill 2016]; RNA polymerase [Grohmann 2009, Menche 2009, Svetlov 2009, Hirata 2009]; RNAP [Grohmann 2009, Svetlov 2009, Hirata 2009]; RNAPII [Sousa 2008, Ahn 2009, Feig 2010]; DNA-dependent RNA polymerase [Svetlov 2009, Kwapisz 2008]; RNA polymerase is a member of the iron-sulfur cluster protein family [Hirata 2009]; RNAP II [Domecq 2010, Seibold 2010]; multi-subunit RNA polymerase [Seibold 2010]; mitochondrial RNA polymerase [Arnold 2012, Ramachandran 2016]; mtRNAP [Arnold 2012]; Rpo41 [Arnold 2012, Ramachandran 2016]; polI [Merkl 2014]

References:
[Edwards 1990] Edwards, A.M.; Darst, S.A.; Feaver, W.J.; Thompson, N.E.; Burgess, R.R.; Kornberg, R.D. Purification and lipid-layer crystallization of yeast RNA polymerase II (1990), Proc. Natl. Acad. Sci. USA, 87, 2122-2126.
[Steinberg 1990] Steinberg, T.H.; Mathews, D.E.; Durbin, R.D.; Burgess, R.R. Tagetitoxin: a new inhibitor of eukaryotic transcription by RNA polymerase III (1990), J. Biol. Chem., 265, 499-505.
[Schultz 1992] Schultz, P.; Celia, H.; Riva, M.; Darst, S.A.; Colin, P.; Kornberg, R.D.; Sentenac, A.; Oudet, P. Structural study of the yeast RNA polymerase A electron microscopy of lipid-bound molecules and two-dimensional crystals (1992), J. Mol. Biol., 216, 353-362.
[Gnatt 2001] Gnatt, A.L.; Cramer, P.; Fu, J.; Bushnell, D.A.; Kornberg, R.D. Structural basis of transcription: An RNA polymerase II elongation complex at 3.3 A resolution (2001), Science, 292, 1876-1881.
[Schultz 1993] Schultz, P.; Celia, H.; Riva, M.; Sentenac, A.; Oudet, P. Three-dimensional model of yeast RNA polymerase I determined by electron microscopy of two-dimensional crystals (1993), EMBO J., 12, 2601-2607.
[Gnatt 1997] Gnatt, A.; Fu, J.; Kornberg, R.D. Formation and crystallization of yeast RNA polymerase II elongation complexes (1997), J. Biol. Chem., 272, 30799-30805.
[Kettenberger 2004] Kettenberger, H.; Armache, K.J.; Cramer, P. Complete RNA polymerase II elongation complex structure and its interactions with NTP and TFIIS (2004), Mol. Cell, 16, 955-965.
[Schneider 2004] Schneider, D.A.; Nomura, M. RNA polymerase I remains intact without subunit exchange through multiple rounds of transcription in Saccharomyces cerevisiae (2004), Proc. Natl. Acad. Sci. USA, 101, 15112-15117.
[Ferrari 2008] Ferrari, R.; Dieci, G. The transcription reinitiation properties of RNA polymerase III in the absence of transcription factors (2008), Cell. Mol. Biol. Lett., 13, 112-118.
[Brueckner 2008] Brueckner, F.; Cramer, P. Structural basis of transcription inhibition by alpha-amanitin and implications for RNA polymerase II translocation (2008), Nat. Struct. Mol. Biol., 15, 811-818.
[Brueckner 2009] Brueckner, F.; Armache, K.J.; Cheung, A.; Damsma, G.E.; Kettenberger, H.; Lehmann, E.; Sydow, J.; Cramer, P. Structure-function studies of the RNA polymerase II elongation complex (2009), Acta Crystallogr. Sect. D, 65, 112-120.
[Dieci 2009] Dieci, G.; Ruotolo, R.; Braglia, P.; Carles, C.; Carpentieri, A.; Amoresano, A.; Ottonello, S. Positive modulation of RNA polymerase III transcription by ribosomal proteins (2009), Biochem. Biophys. Res. Commun., 379, 489-493.
[Grohmann 2009] Grohmann, D.; Hirtreiter, A.; Werner, F. Molecular mechanisms of archaeal RNA polymerase (2009), Biochem. Soc. Trans., 37, 12-17.
[Menche 2009] Menche, D.; Li, P.; Irschik, H. Design, synthesis and biological evaluation of simplified analogues of the RNA polymerase inhibitor etnangien (2009), Bioorg. Med. Chem. Lett., 20, 939-941.
[Sousa 2008] Sousa, R. Tie me up, tie me down: inhibiting RNA polymerase (2008), Cell, 135, 205-207.
[Svetlov 2009] Svetlov, V.; Nudler, E. Macromolecular micromovements: how RNA polymerase translocates (2009), Curr. Opin. Struct. Biol., 19, 701-707.
[Hirata 2009] Hirata, A.; Murakami, K.S. Archaeal RNA polymerase (2009), Curr. Opin. Struct. Biol., 19, 724-731.
[Ahn 2009] Ahn, S.H.; Keogh, M.C.; Buratowski, S. Ctk1 promotes dissociation of basal transcription factors from elongating RNA polymerase II (2009), EMBO J., 28, 205-212.
[Meyer 2009] Meyer, P.A.; Ye, P.; Suh, M.H.; Zhang, M.; Fu, J. Structure of the 12-subunit RNA polymerase II refined with the aid of anomalous diffraction data (2009), J. Biol. Chem., 284, 12933-12939.
[Clemente-Blanco 2009] Clemente-Blanco, A.; Mayan-Santos, M.; Schneider, D.A.; Machin, F.; Jarmuz, A.; Tschochner, H.; Aragon, L. Cdc14 inhibits transcription by RNA polymerase I during anaphase (2009), Nature, 458, 219-222.
[Domecq 2010] Domecq, C.; Kireeva, M.; Archambault, J.; Kashlev, M.; Coulombe, B.; Burton, Z.F. Site-directed mutagenesis, purification and assay of Saccharomyces cerevisiae RNA polymerase II (2010), Protein Expr. Purif., 69, 83-90.
[Feig 2010] Feig, M.; Burton, Z.F. RNA polymerase II flexibility during translocation from normal mode analysis (2010), Proteins, 78, 434-446.
[Kwapisz 2008] Kwapisz, M.; Beckouet, F.; Thuriaux, P. Early evolution of eukaryotic DNA-dependent RNA polymerases (2008), Trends Genet., 24, 211-215.
[Seibold 2010] Seibold, S.A.; Singh, B.N.; Zhang, C.; Kireeva, M.; Domecq, C.; Bouchard, A.; Nazione, A.M.; Feig, M.; Cukier, R.I.; Coulombe, B.; Kashlev, M.; Hampsey, M.; Burton, Z.F. Conformational coupling, bridge helix dynamics and active site dehydration in catalysis by RNA polymerase (2010), Biochim. Biophys. Acta, 1799, 575-587.
[Arnold 2012] Arnold, J.J.; Smidansky, E.D.; Moustafa, I.M.; Cameron, C.E. Human mitochondrial RNA polymerase: structure-function, mechanism and inhibition (2012), Biochim. Biophys. Acta, 1819, 948-960.
[Morrill 2016] Morrill, S.A.; Exner, A.E.; Babokhov, M.; Reinfeld, B.I.; Fuchs, S.M. DNA instability maintains the repeat length of the yeast RNA polymerase II C-terminal domain (2016), J. Biol. Chem., 291, 11540-11550.
[Ramachandran 2016] Ramachandran, A.; Nandakumar, D.; Deshpande, A.P.; Lucas, T.P.; R-Bhojappa, R.; Tang, G.Q.; Raney, K.; Yin, Y.W.; Patel, S.S. The yeast mitochondrial RNA polymerase and transcription factor complex catalyzes efficient priming of DNA synthesis on single-stranded DNA (2016), J. Biol. Chem., 291, 16828-16839.
[Merkl 2014] Merkl, P.; Perez-Fernandez, J.; Pilsl, M.; Reiter, A.; Williams, L.; Gerber, J.; Boehm, M.; Deutzmann, R.; Griesenbeck, J.; Milkereit, P.; Tschochner, H. Binding of the termination factor Nsi1 to its cognate DNA site is sufficient to terminate RNA polymerase I transcription in vitro and to induce termination in vivo (2014), Mol. Cell. Biol., 34, 3817-3827.
[Buck 2016] Buck, S.W.; Maqani, N.; Matecic, M.; Hontz, R.D.; Fine, R.D.; Li, M.; Smith, J.S. RNA polymerase I and Fob1 contributions to transcriptional silencing at the yeast rDNA locus (2016), Nucleic Acids Res., 44, 6173-6184.